MNXR164411: reaction in the MetaNetX namespace

Reaction: a reduced flavin + omega-Hydroxyphylloquinone + O2 = an oxidized flavin + omega-oxophylloquinone + 2 H2O
Not balanced or not checked.
Compounds:
- a reduced flavin (MNXM728238; chebi:62787), C12H11N4O2*, charge 0, SMILES [*]N1C2=CC(C)=C(C)C=C2NC2=C1NC(=O)NC2=O
- omega-Hydroxyphylloquinone (MNXM728830; keggC:C20806), C31H46O3, charge 0, SMILES CC1=C(C/C=C(\C)CCCC(C)CCCC(C)CCCC(C)CO)C(=O)C2=C(C=CC=C2)C1=O
- O2 (MNXM735438; chebi:15379), O2, charge 0, SMILES O=O
- an oxidized flavin (MNXM729100; chebi:60531), C12H8N4O2*, charge -1, SMILES [*]N1C2=CC(C)=C(C)C=C2N=C2C(=O)[N-]C(=O)N=C21
- omega-oxophylloquinone (MNXM819053; metacycM:CPD-21319), C31H44O3, charge 0, SMILES CC1=C(C/C=C(\C)CCCC(C)CCCC(C)CCCC(C)C=O)C(=O)C2=C(C=CC=C2)C1=O
- H2O (WATER; mnx:WATER), H2O, charge 0, SMILES [H]O[H]

The same reaction in each source database:
- MetaCyc RXN-19682: omega-hydroxyphylloquinone + a reduced [NADPH-hemoprotein reductase] + dioxygen => omega-oxophylloquinone + an oxidized [NADPH-hemoprotein reductase] + 2 H2O
